BMP4 Suppression Disrupting Cytoskeletal Remodeling Leading to Neural Tube Closure Defects
Adverse outcome pathway 572, AOP-Wiki. Short name: BMP4 Inhibition Leading to Neural Tube Closure Defects

Abstract:
Neural tube closure shapes the vertebrate central nervous system. Chick embryos (Liu et al., 2016) show that imidacloprid, a neonicotinoid insecticide, disrupts neurulation by altering BMP4 signaling and cytoskeletal organization in dorsolateral hinge-point (DLHP) regions. This alteration blocks apical constriction and produces an open or mis-patterned neural tube (NTD). Two resources strengthen this AOP: Heusinkveld et al. (2021) developed an ontology-based map of key steps for proper neural tube closure, and Berkhout et al. (2025) provided a computational model that predicts morphological disruptions leading to NTDs. Together, these approaches reveal how BMP4 inhibition, impairs cytoskeletal remodeling, and culminates in neural tube defects.

No key events are listed yet.

Background:
Neural tube defects (NTDs) are among the most prevalent congenital malformations in humans. They can arise from both genetic and environmental disruptions to key developmental signaling pathways. This AOP focuses on the inhibition of BMP4, a morphogen essential for cytoskeletal remodeling and dorsolateral hinge-point formation during neurulation. Evidence from chick embryos has shown that imidacloprid, a neonicotinoid insecticide, impairs DLHP formation by reducing BMP4 expression and disrupting cytoskeletal organization (Liu et al., 2016). Recent advances in neural tube closure ontologies (Heusinkveld et al., 2021) and computational modeling (Berkhout et al., 2025) further support the role of BMP4-driven cytoskeletal dynamics in proper neural tube morphogenesis.

Development strategy:
We assembled this AOP with a multi-step approach:
Literature Mining and Ontology Alignment
We began with the detailed ontology of neurulation from Heusinkveld et al. (2021) and focused on cell behaviors needed for neural fold elevation, dorsolateral hinge-point (DLHP) formation, and tube fusion. Next, we screened peer-reviewed articles on imidacloprid, including Liu et al. (2016), along with relevant toxicology databases and neonicotinoid literature. We looked for evidence that tied BMP4 and cytoskeleton changes to neural tube defects (NTDs).
Evaluating Mechanistic Evidence
We compared key references on imidacloprid-induced gene expression changes in chick embryonic neural tubes (e.g., decreases in BMP4 transcripts, lower F-actin at the apical side) against canonical morphogen gradients known from mammalian models. We then matched these data to known NTD triggers in mice, such as BMP4 knockouts, Noggin deficiency, or disruptions in dorsolateral bending.
Incorporating Computational Insights
Berkhout et al. (2025) developed a dynamic agent-based model for mammalian neural tube closure, and we reviewed their in silico “knockdown” or “hyperactivation” scenarios for BMP4 and antagonists. These simulated open neural tubes, midline fusion defects, or other morphological outcomes. The model’s predictions aligned with experimental data in chick and mouse, and thus reinforced the notion that interrupting BMP4 signaling or cytoskeletal remodeling predisposes embryos to NTDs.
Defining Key Events and Relationships
We synthesized in vivo, in vitro, and computational modeling results to name five key events:
- BMP4 expression declines
- Cytoskeleton remodeling fails (loss of apical F-actin)
- Apical constriction stops
- DLHP formation halts
- Neural tube closure defect
Applicability to Regulatory Testing
Vertebrates share highly conserved neurulation processes, so these findings may apply across species. However, species-specific features—like the number or placement of hinge points—warrant caution when applying chick or mouse data to humans. This AOP can guide Integrated Approaches to Testing and Assessment (IATA) by highlighting early BMP/cytoskeleton disturbances measurable in embryonic stem cell or neurosphere assays, prior to overt morphological defects.
By combining lab-based experiments, in vivo evidence, and in silico modeling, we built a mechanistically robust pathway from imidacloprid exposure to BMP4 disruption and resulting neural tube defects. This strategy shows the power of linking classical teratological findings with updated ontologies and computational tools to improve regulatory assessments for embryotoxic chemicals.

Known modulating factors:
Modulating Factor (MF) | Influence or Outcome | KER(s) involved
| |